Class: ion channel

Ligands:
Hg2+ (inhibitor, non-selective; human)

Target: AQP8
Family: Aquaporins
Genes: human AQP8; mouse Aqp8; rat Aqp8